MNXR152139: oligopeptide-transporting ATPase

Reaction: H(+) (MNXM1) [side 1] + ADP (MNXM40333) [side 1] + glycyl-L-aspartate (MNXM731366) [side 1] + phosphate (MNXM9) [side 1] = ATP (MNXM3) [side 1] + glycyl-L-aspartate (MNXM731366) [side 2] + H2O (WATER) [side 1]
Mass and charge balanced. Transport between compartments.
Compounds:
- H(+) (MNXM1; mnx:PROTON), H, charge 1, SMILES [H+]
- ADP (MNXM40333; chebi:456216), C10H12N5O10P2, charge -3, SMILES NC1=NC=NC2=C1N=CN2[C@@H]1O[C@H](COP(=O)([O-])OP(=O)([O-])[O-])[C@@H](O)[C@H]1O
- glycyl-L-aspartate (MNXM731366; chebi:191204), C6H9N2O5, charge -1, SMILES [NH3+]CC(=O)N[C@@H](CC(=O)[O-])C(=O)[O-]
- phosphate (MNXM9; chebi:43474), HO4P, charge -2, SMILES [H]OP(=O)([O-])[O-]
- ATP (MNXM3; chebi:30616), C10H12N5O13P3, charge -4, SMILES NC1=NC=NC2=C1N=CN2[C@@H]1O[C@H](COP(=O)([O-])OP(=O)([O-])OP(=O)([O-])[O-])[C@@H](O)[C@H]1O
- H2O (WATER; mnx:WATER), H2O, charge 0, SMILES [H]O[H]
EC numbers: 3.6.3.23 (Transferred entry: 7.4.2.6)

The same reaction in each source database:
- ModelSEED rxn05537 (oligopeptide-transporting ATPase; 3.6.3.23-RXN.ce.metaexp.CPD-13406_CPD-13406; ATP phosphohydrolase (oligopeptide-importing); Dipeptide transport via ABC system (gly-asp); oligopeptide permease): H2O [inside] + ATP [inside] + gly-asp-L [outside] = ADP [inside] + Phosphate [inside] + H+ [inside] + gly-asp-L [inside]
